Androgen receptor activation, increased
Key event 2274, AOP-Wiki

Level of organisation: Tissue
Component: process regulation of androgen receptor signaling pathway (GO:0060765), object androgen receptor (PR:000004191), action increased
Upstream events: Agonism, Androgen receptor
Downstream events: Anogenital distance (AGD), increased
Taxa (evidence): mammals (high)
Life stages: During development and at adulthood (high)
Sex: Mixed (high)

Part of:
- Androgen receptor agonism leading to long anogenital distance (AGD) in female offspring (AOP 547, as key event)

How it works:
The androgen receptor (AR) belongs to the steroid hormone receptor family and mediates the biological effects of androgens. Increased AR activation described in this KE is occurring in complex biological systems such as tissues and organs in vivo due either to AR agonism (i.e. activation of the receptor by a compound) or to increased levels of the endogenous hormones testosterone or dihydrotestosterone (DHT). It is thus considered distinct from KEs describing either AR agonism or increased hormone levels.
In the absence of ligand, the AR resides in the cytoplasm. Upon binding of endogenous hormone or a compound acting as an agonist, the receptor is activated, forms a homodimer, translocates into the nucleus and binds to androgen-response elements and regulates target gene transcription by recruiting cofactor protein complexes. The AR can also exert rapid non-genomic action by binding to plasma membrane proteins and activating kinase signalling in the cytoplasm. Increased AR activity can have various effects in vivo, including on sexual development and reproductive function, as well as effects on other organs such as adipose tissue, bone, brain, cardiovascular system, hair, muscle and skin (Dalton et al., 2010; Davey & Grossmann, 2016; Luetjens et al., 2012; Naamneh Elzenaty et al., 2022; Sutinen et al., 2017).

How it is measured or detected:
This KE specifically focuses on increased in vivo activation, but most methods that can be used to measure AR activity are carried out in vitro. They provide indirect information about the KE and are described in lower tier KEs (for example KE-25 for AR agonism, KE-2272 for increased testosterone levels or KE-2273 for increased dihydrotestosterone levels). In this way, this KE is a placeholder for tissue-specific responses to AR activation that will depend on the adverse outcome (AO) for which it is included.
In fish, The Rapid Androgen Disruption Activity Reporter (RADAR) assay included in OECD test guideline no. 251 can be used to measure genomic AR activity (OECD, 2022). Employing a spg1-gfp construct under control of the AR-binding promoter spiggin1 in medaka fish embryos, any stressor activating or inhibiting the androgen axis will be detected. This includes for instance stressors that agonize or antagonize AR, as well as stressors that modulate androgen synthesis or metabolism. Non-genomic AR activity cannot be detected by the RADAR assay. Similar assays may in the future be developed to measure AR activity in mammalian organisms.

Taxonomic applicability:
Taxonomic applicability.
The AR is present in vertebrates. Mammals, birds and amphibians have one AR gene, whereas some fish species have two genes. AR activity has been studied in mammals, fish, birds and amphibians (Ogino et al., 2018). The biologically plausible domain of taxonomic applicability is vertebrates since the AR is present in vertebrates. The empirical domain of taxonomic applicability is human, rat and mice increased AR activity has been studied. The KE description focuses on mammals, but AOP developers are encouraged to expand the applicability to other species.
Life stage applicability
The AR is expressed from the fetal period throughout adult life and increased activity of the AR controls sexual development during the fetal period and reproductive function as well as effects in other organs during puberty and adulthood (Dalton et al., 2010; Luetjens et al., 2012; Naamneh Elzenaty et al., 2022; Sutinen et al., 2017).
Sex applicability
The AR is expressed in both males and females and has important roles for sexual development and reproduction as well as effects in other organs in both sexes (Naamneh Elzenaty et al., 2022; Sutinen et al., 2017).

References:
Dalton, J. T., & Gao, W. (2010). Androgen Receptor. In C. M. Bunce & M. J. Campbell (Eds.), Nuclear Receptors (pp. 143–182). Springer Netherlands. https://doi.org/10.1007/978-90-481-3303-1_6
Davey, R.A., Grossmann, M. (2016) Androgen Receptor Structure, Function and Biology: From Bench to Bedside. Clin Biochem Rev. 2016 Feb;37(1):3-15. PMID: 27057074; PMCID: PMC4810760.
Luetjens, C. M., & Weinbauer, G. F. (2012). Testosterone: biosynthesis, transport, metabolism and (non-genomic) actions. In Testosterone (pp. 15–32). Cambridge University Press. https://doi.org/10.1017/CBO9781139003353.003
Naamneh Elzenaty, R., du Toit, T., & Flück ,C.E. (2022). Basics of androgen synthesis and action. Best Practice & Research. Clinical Endocrinology & Metabolism, 36(4), 101665. https://doi.org/10.1016/j.beem.2022.101665
OECD (2022). Test No. 251: Rapid Androgen Disruption Activity Reporter (RADAR) assay. OECD Guidelines for the Testing of Chemicals, Section 2, OECD Publishing, Paris, https://doi.org/10.1787/da264d82-en
Ogino, Y., Tohyama, S., Kohno, S., Toyota, K., Yamada, G., Yatsu, R., Kobayashi, T., Tatarazako, N., Sato, T., Matsubara, H., Lange, A., Tyler, C.R., Katsu, Y., Iguchi, T., & Miyagawa, S. (2018). Functional distinctions associated with the diversity of sex steroid hormone receptors ESR and AR. The Journal of Steroid Biochemistry and Molecular Biology, 184, 38–46. https://doi.org/10.1016/j.jsbmb.2018.06.002
Sutinen, P., Malinen, M., & Palvimo, J. J. (2017). Androgen Receptor. In M. Simoni & I. T. Huhtaniemi (Eds.), Endocrinology of the Testis and Male Reproduction (pp. 395–416). Springer International Publishing. https://doi.org/10.1007/978-3-319-44441-3_12